Caption: Schematic depiction of hypothesized biochemical mechanisms for corrosion-related titanium-tissue interaction of dental implants. Corrosion process of dental implants leading to Ti particle/ion release arises from the electrochemical attack of the reactive oral environment to the implant surface by disrupting the protective oxide passive layer (TiO2). As a consequence, there is an induction of inflammatory process in the soft tissue cells (e.g., fibroblasts) and bone cells, which is mainly led by signaling factors promoting the differentiation and recruitment of osteoclast cells responsible for peri-implant bone resorption (left panel). In a close look, there are several potential biochemical routes for the occurrence of these peri-implant inflammatory processes (right side). For instance, when dental implants are subjected to physical, chemical, and bacterial factors present in the reactive oral environment, it can be supposed that there is a multidirectional pathway loop for the Ti-tissue interaction. For example, once metallic particles/ions are released, the peri-implant inflammatory process may occur by activating the function of phagocytic cells such as (1) neutrophils and (2) macrophages, (3) stimulating some communication pathways of osteoblastic cells, or even promoting (4) microbial accumulation in the degraded rougher surface region. In particular, the phagocytosis of Ti ions may lead to a (5) higher expression level of pro-inflammatory cytokines (e.g., IL1β, IL6, and TNFα), and all of these mentioned processes (3 to 5) may induce (6) RANKL expression within osteogenic cells, thus indirectly promoting RANKL-induced osteoclast differentiation and consequent (7) tissue inflammation and bone resorption. Once inflammation occurs, the pH level of the region is reduced with concurrent microbial dysbiosis, favoring the generation of bacterial acid products that, in the end, also negatively affect the corrosion resistance of Ti. Created and adapted from “Anti-neutrophil Cytoplasmic Antibody (ANCA)-associated Vasculitis” and “Proposed Therapeutic Treatments for COVID-19 Targeting Viral Entry Mechanism,” using BioRender.com (2021)
Paper: Insight Into Corrosion of Dental Implants: From Biochemical Mechanisms to Designing Corrosion-Resistant Materials. Bruna E. Nagay, et al. Curr Oral Health Rep. 2022;9(2):7-21. PMC8799988, F1
Pathway figure: Insight Into Corrosion of Dental Implants: From Biochemical Mechanisms to Designing Corrosion-Resistant Materials
